C20 sphinganine 1-phosphate + H2O = C20 sphinganine + phosphate
Rhea reaction RHEA:33391

Participants:
- C20 sphinganine 1-phosphate [C20 sphinganine 1-phosphate(1−)]: CHEBI:64886; formula C20H43NO5P, charge -1; SMILES CCCCCCCCCCCCCCCCC[C@@H](O)[C@@H]([NH3+])COP(=O)([O-])[O-]
- H2O [water]: CHEBI:15377; formula H2O, charge 0; SMILES O
- C20 sphinganine [C20 sphinganine(1+)]: CHEBI:64887; formula C20H44NO2, charge 1; SMILES CCCCCCCCCCCCCCCCC[C@@H](O)[C@@H]([NH3+])CO
- phosphate [hydrogenphosphate]: CHEBI:43474; formula HO4P, charge -2; SMILES O=P([O-])([O-])O
Reaction SMILES (left to right): CCCCCCCCCCCCCCCCC[C@@H](O)[C@@H]([NH3+])COP(=O)([O-])[O-].[H]O[H]>>CCCCCCCCCCCCCCCCC[C@@H](O)[C@@H]([NH3+])CO.O=P([O-])([O-])O
Status: approved, chemically balanced.

Literature: PMID:11795842
